Organism: Photorhabdus laumondii subsp. laumondii (strain DSM 15139 / CIP 105565 / TT01) (Photorhabdus luminescens subsp. laumondii)

Sub-pathway: precorrin-2 from uroporphyrinogen III
Step 1 of 1: Siroheme synthase, gene cysG (plu0708), UniProt Q7N8L2, EC 2.1.1.107, 1.3.1.76, 4.99.1.4
  uroporphyrinogen III + 2 S-adenosyl-L-methionine = precorrin-2 + 2 S-adenosyl-L-homocysteine + H(+) [RHEA:32459]
  precorrin-2 + NAD(+) = sirohydrochlorin + NADH + 2 H(+) [RHEA:15613]
  siroheme + 2 H(+) = sirohydrochlorin + Fe(2+) [RHEA:24360]
  Evidence for the pathway: by sequence model

Sub-pathway: sirohydrochlorin from precorrin-2
Step 1 of 1: Siroheme synthase, gene cysG (plu0708), UniProt Q7N8L2, EC 2.1.1.107, 1.3.1.76, 4.99.1.4
  uroporphyrinogen III + 2 S-adenosyl-L-methionine = precorrin-2 + 2 S-adenosyl-L-homocysteine + H(+) [RHEA:32459]
  precorrin-2 + NAD(+) = sirohydrochlorin + NADH + 2 H(+) [RHEA:15613]
  siroheme + 2 H(+) = sirohydrochlorin + Fe(2+) [RHEA:24360]
  Function: Multifunctional enzyme that catalyzes the SAM-dependent methylations of uroporphyrinogen III at position C-2 and C-7 to form precorrin-2 via precorrin-1. Then it catalyzes the NAD-dependent ring dehydrogenation of precorrin-2 to yield sirohydrochlorin. Finally, it catalyzes the ferrochelation of sirohydrochlorin to yield siroheme.
  Evidence for the pathway: by sequence model

Sub-pathway: siroheme from sirohydrochlorin
Step 1 of 1: Siroheme synthase, gene cysG (plu0708), UniProt Q7N8L2, EC 2.1.1.107, 1.3.1.76, 4.99.1.4
  uroporphyrinogen III + 2 S-adenosyl-L-methionine = precorrin-2 + 2 S-adenosyl-L-homocysteine + H(+) [RHEA:32459]
  precorrin-2 + NAD(+) = sirohydrochlorin + NADH + 2 H(+) [RHEA:15613]
  siroheme + 2 H(+) = sirohydrochlorin + Fe(2+) [RHEA:24360]
  Function: Multifunctional enzyme that catalyzes the SAM-dependent methylations of uroporphyrinogen III at position C-2 and C-7 to form precorrin-2 via precorrin-1. Then it catalyzes the NAD-dependent ring dehydrogenation of precorrin-2 to yield sirohydrochlorin. Finally, it catalyzes the ferrochelation of sirohydrochlorin to yield siroheme.
  Evidence for the pathway: by sequence model

Pathway: siroheme biosynthesis (porphyrin-containing compound metabolism) in Photorhabdus laumondii subsp. laumondii (strain DSM 15139 / CIP 105565 / TT01) (Photorhabdus luminescens subsp. laumondii).
